Reaction: uridine(746) in 23S rRNA = pseudouridine(746) in 23S rRNA
Not balanced or not checked.

The same reaction in each source database:
- Rhea: uridine(746) in 23S rRNA = pseudouridine(746) in 23S rRNA

Names: 23S rRNA pseudouridine(746) synthase
EC numbers: 5.4.99.29 (23S rRNA pseudouridine(746) synthase)
Source identifiers: Rhea 42548
MetaNetX MNXR168183
